Organism: Streptococcus pyogenes MGAS10750
EC: 7.4.2.11
Specific function: Part of the ABC transporter complex MetNIQ involved in methionine import. Responsible for energy coupling to the transport system.
Domains: ABC_tran (PF00005), NIL (PF09383)

Pathways:
ABC transporters (map02010)

Gene Ontology:
Cellular component: plasma membrane
Molecular function: ATP binding; ABC-type D-methionine transporter activity

References:
PMID 16636287

Protein: Methionine import ATP-binding protein MetN (gene METN, UniProt Q1J8E4, HMDBP13334)